Equation: dUMP + (6R)-5,10-methylene-5,6,7,8-tetrahydrofolate = 7,8-dihydrofolate + dTMP
Participants:
- dUMP [dUMP(2−)]: CHEBI:246422; formula C9H11N2O8P, charge -2; SMILES O=c1ccn([C@H]2C[C@H](O)[C@@H](COP(=O)([O-])[O-])O2)c(=O)[nH]1
- (6R)-5,10-methylene-5,6,7,8-tetrahydrofolate [(6R)-5,10-methylenetetrahydrofolate(2−)]: CHEBI:15636; formula C20H21N7O6, charge -2; SMILES Nc1nc2c(c(=O)[nH]1)N1CN(c3ccc(C(=O)N[C@@H](CCC(=O)[O-])C(=O)[O-])cc3)C[C@H]1CN2
- 7,8-dihydrofolate [dihydrofolate(2−)]: CHEBI:57451; formula C19H19N7O6, charge -2; SMILES Nc1nc2c(c(=O)[nH]1)N=C(CNc1ccc(C(=O)N[C@@H](CCC(=O)[O-])C(=O)[O-])cc1)CN2
- dTMP [dTMP(2−)]: CHEBI:63528; formula C10H13N2O8P, charge -2; SMILES Cc1cn([C@H]2C[C@H](O)[C@@H](COP(=O)([O-])[O-])O2)c(=O)[nH]c1=O
Reaction SMILES (left to right): O=C1C=CN([C@H]2C[C@H](O)[C@@H](COP(=O)([O-])[O-])O2)C(=O)N1.[H][C@]12CNC3=C(C(=O)NC(N)=N3)N1CN(C1=CC=C(C(=O)N[C@@H](CCC(=O)[O-])C(=O)[O-])C=C1)C2>>NC1=NC2=C(N=C(CNC3=CC=C(C(=O)N[C@@H](CCC(=O)[O-])C(=O)[O-])C=C3)CN2)C(=O)N1.CC1=CN([C@H]2C[C@H](O)[C@@H](COP(=O)([O-])[O-])O2)C(=O)NC1=O
Status: approved, chemically balanced.

- Marinomonas sp. (strain MWYL1): thyA (A6W1R4; by sequence model)
- Mesoplasma florum (strain ATCC 33453 / NBRC 100688 / NCTC 11704 / L1) (Acholeplasma florum): thyA (Q6F145; by sequence model)
- Mesorhizobium japonicum (strain LMG 29417 / CECT 9101 / MAFF 303099) (Mesorhizobium loti (strain MAFF 303099)): thyA (Q98KH9; by sequence model)
- Methylibium petroleiphilum (strain ATCC BAA-1232 / LMG 22953 / PM1): thyA (A2SHH0; by sequence model)
- Methylobacillus flagellatus (strain ATCC 51484 / DSM 6875 / VKM B-1610 / KT): thyA1 (Q9RAM7; by sequence model)
- Methylobacterium nodulans (strain LMG 21967 / CNCM I-2342 / ORS 2060): thyA (B8IF20; by sequence model)
- Methylocella silvestris (strain DSM 15510 / CIP 108128 / LMG 27833 / NCIMB 13906 / BL2): thyA (B8ELI3; by sequence model)
- Methylococcus capsulatus (strain ATCC 33009 / NCIMB 11132 / Bath): thyA (Q603S2; by sequence model)
- Methylorubrum extorquens (strain CM4 / NCIMB 13688) (Methylobacterium extorquens): thyA (B7KQG2; by sequence model)
- Mus musculus (Mouse): Tyms (P07607; physiological direction left-to-right; by similarity)
- Mycobacterium avium (strain 104): thyA (A0QIU1; by sequence model)
- Mycobacterium bovis (strain ATCC BAA-935 / AF2122/97): thyA (P67045; by sequence model)
- Mycobacterium bovis (strain BCG / Pasteur 1173P2): thyA (A1KMA6; by sequence model)
- Mycobacterium bovis (strain BCG / Tokyo 172 / ATCC 35737 / TMC 1019): thyA (C1AFM7; by sequence model)
- Mycobacterium leprae (strain TN): thyA (Q9CBW0; by sequence model)
- Mycobacterium sp. (strain JLS): thyA (A3PYA8; by sequence model)
- Mycobacterium sp. (strain KMS): thyA (A1UEU8; by sequence model)
- Mycobacterium sp. (strain MCS): thyA (Q1BA64; by sequence model)
- Mycobacterium tuberculosis (strain ATCC 25177 / H37Ra): thyA (A5U6B7; by sequence model)
- Mycobacterium tuberculosis (strain CDC 1551 / Oshkosh): thyA (P9WFR8; by sequence model)
- Mycobacterium ulcerans (strain Agy99): thyA (A0PQG7; by sequence model)
- Mycolicibacterium gilvum (strain PYR-GCK) (Mycobacterium gilvum (strain PYR-GCK)): thyA (A4TCI9; by sequence model)
- Mycolicibacterium paratuberculosis (strain ATCC BAA-968 / K-10) (Mycobacterium paratuberculosis): thyA (Q73VZ2; by sequence model)
- Mycolicibacterium smegmatis (strain ATCC 700084 / mc(2)155) (Mycobacterium smegmatis): thyA (A0QVR9; by sequence model)
- Mycolicibacterium vanbaalenii (strain DSM 7251 / JCM 13017 / BCRC 16820 / KCTC 9966 / NRRL B-24157 / PYR-1) (Mycobacterium vanbaalenii): thyA (A1T7P4; by sequence model)
- Mycoplasma mobile (strain ATCC 43663 / 163K / NCTC 11711) (Mesomycoplasma mobile): thyA (Q6KIQ6; by sequence model)
- Mycoplasmoides gallisepticum (strain R(low / passage 15 / clone 2)) (Mycoplasma gallisepticum): thyA (Q9XC19; by sequence model)
- Mycoplasmoides genitalium (strain ATCC 33530 / DSM 19775 / NCTC 10195 / G37) (Mycoplasma genitalium): thyA (P47469; by sequence model)
- Mycoplasmoides pneumoniae (strain ATCC 29342 / M129 / Subtype 1) (Mycoplasma pneumoniae): thyA (P78029; by sequence model)
- Mycoplasmopsis pulmonis (strain UAB CTIP) (Mycoplasma pulmonis): thyA (Q98Q31; by sequence model)
- Mycoplasmopsis synoviae (strain 53) (Mycoplasma synoviae): thyA (Q4A611; by sequence model)
- Neisseria gonorrhoeae: thyA (O33380; by sequence model)
- Neisseria gonorrhoeae (strain ATCC 700825 / FA 1090): thyA (Q5F732; by sequence model)
- Neisseria meningitidis serogroup A / serotype 4A (strain DSM 15465 / Z2491): thyA (Q9JT57; by sequence model)
- Neisseria meningitidis serogroup B (strain ATCC BAA-335 / MC58): thyA (Q9JY72; by sequence model)
- Neisseria meningitidis serogroup C / serotype 2a (strain ATCC 700532 / DSM 15464 / FAM18): thyA (A1KVB3; by sequence model)
- Nitrobacter hamburgensis (strain DSM 10229 / NCIMB 13809 / X14): thyA (Q1QJT8; by sequence model)
- Nitrobacter winogradskyi (strain ATCC 25391 / DSM 10237 / CIP 104748 / NCIMB 11846 / Nb-255): thyA (Q3SQ36; by sequence model)
- Nitrosococcus oceani (strain ATCC 19707 / BCRC 17464 / JCM 30415 / NCIMB 11848 / C-107): thyA (Q3JEI2; by sequence model)
- Nitrosomonas europaea (strain ATCC 19718 / CIP 103999 / KCTC 2705 / NBRC 14298): thyA (Q82WU3; by sequence model)
- Nitrosomonas eutropha (strain DSM 101675 / C91 / Nm57): thyA (Q0AHA4; by sequence model)
- Nocardia farcinica (strain IFM 10152): thyA (Q5YPL7; by sequence model)
- Nocardioides sp. (strain ATCC BAA-499 / JS614): thyA (A1SJ31; by sequence model)
- Novosphingobium aromaticivorans (strain ATCC 700278 / DSM 12444 / CCUG 56034 / CIP 105152 / NBRC 16084 / F199): thyA (Q2G6V6; by sequence model)
- Oceanobacillus iheyensis (strain DSM 14371 / CIP 107618 / JCM 11309 / KCTC 3954 / HTE831): thyA (Q8EQG0; by sequence model)
- Oenococcus oeni (strain ATCC BAA-331 / PSU-1): thyA (Q04FR4; by sequence model)
- Onion yellows phytoplasma (strain OY-M): thyA (Q6YQT0; by sequence model)
- Oryza sativa subsp. japonica (Rice): Os12g0446900 (Q2QRX6)
- Paenarthrobacter aurescens (strain TC1): thyA (A1R8Y7; by sequence model)
- Parabacteroides distasonis (strain ATCC 8503 / DSM 20701 / CIP 104284 / JCM 5825 / NCTC 11152): thyA (A6LIC2; by sequence model)
- Paracidovorax citrulli (strain AAC00-1) (Acidovorax citrulli): thyA (A1TM53; by sequence model)
- Paramagnetospirillum magneticum (strain ATCC 700264 / AMB-1) (Magnetospirillum magneticum): thyA (Q2W7P4; by sequence model)
- Paramecium tetraurelia: GSPATT00019973001 (Q27828)
- Parvibaculum lavamentivorans (strain DS-1 / DSM 13023 / NCIMB 13966): thyA (A7HVX4; by sequence model)
- Pasteurella multocida (strain Pm70): thyA (P57808; by sequence model)
- Pectobacterium atrosepticum (strain SCRI 1043 / ATCC BAA-672) (Erwinia carotovora subsp. atroseptica): thyA (Q6D8I6; by sequence model)
- Pectobacterium carotovorum subsp. carotovorum (strain PC1): thyA (C6DAE9; by sequence model)
- Pediococcus pentosaceus (strain ATCC 25745 / CCUG 21536 / LMG 10740 / 183-1w): thyA (Q03F96; by sequence model)
- Phocaeicola vulgatus (strain ATCC 8482 / DSM 1447 / JCM 5826 / CCUG 4940 / NBRC 14291 / NCTC 11154) (Bacteroides vulgatus): thyA (A6L1Q8; by sequence model)
- Photobacterium profundum (strain SS9): thyA (Q6LUM1; by sequence model)
- Photorhabdus laumondii subsp. laumondii (strain DSM 15139 / CIP 105565 / TT01) (Photorhabdus luminescens subsp. laumondii): thyA (Q7N8U4; by sequence model)
- Phytoplasma mali (strain AT): thyA (B3QZX0; by sequence model)
- Plasmodium berghei (strain Anka): (Q27713)
- Plasmodium chabaudi: (P20712)
- Plasmodium falciparum (isolate K1 / Thailand): (P13922)
- Plasmodium vinckei: (P46103)
- Pneumocystis carinii: THYA (P13100)
- Polaromonas naphthalenivorans (strain CJ2): thyA (A1VQZ6; by sequence model)
- Polaromonas sp. (strain JS666 / ATCC BAA-500): thyA (Q12CI6; by sequence model)
- Polynucleobacter asymbioticus (strain DSM 18221 / CIP 109841 / QLW-P1DMWA-1) (Polynucleobacter necessarius subsp. asymbioticus): thyA (A4SVT7; by sequence model)
- Porphyromonas gingivalis (strain ATCC BAA-308 / W83): thyA (Q7MTB5; by sequence model)
- Pseudoalteromonas atlantica (strain T6c / ATCC BAA-1087): thyA (Q15P51; by sequence model)
- Pseudoalteromonas translucida (strain TAC 125): thyA (Q3IDN1; by sequence model)
- Pseudomonas aeruginosa (strain ATCC 15692 / DSM 22644 / CIP 104116 / JCM 14847 / LMG 12228 / 1C / PRS 101 / PAO1): thyA (Q9I6F1; by sequence model)
- Pseudomonas aeruginosa (strain LESB58): thyA (B7V2Q5; by sequence model)
- Pseudomonas aeruginosa (strain UCBPP-PA14): thyA (Q02U73; by sequence model)
- Pseudomonas fluorescens (strain SBW25): thyA (C3K3Q8; by sequence model)
- Pseudomonas paraeruginosa (strain DSM 24068 / PA7) (Pseudomonas aeruginosa (strain PA7)): thyA (A6UYE6; by sequence model)
- Pseudomonas putida (strain ATCC 47054 / DSM 6125 / CFBP 8728 / NCIMB 11950 / KT2440): thyA (Q88CN9; by sequence model)
- Pseudomonas putida (strain ATCC 700007 / DSM 6899 / JCM 31910 / BCRC 17059 / LMG 24140 / F1): thyA (A5WAK1; by sequence model)
- Pseudomonas syringae pv. tomato (strain ATCC BAA-871 / DC3000): thyA (Q87UL4; by sequence model)
- Psychrobacter cryohalolentis (strain ATCC BAA-1226 / DSM 17306 / VKM B-2378 / K5): thyA (Q1Q8B2; by sequence model)
- Psychrobacter sp. (strain PRwf-1): thyA (A5WHY0; by sequence model)
- Psychromonas ingrahamii (strain DSM 17664 / CCUG 51855 / 37): thyA (A1SS96; by sequence model)
- Ralstonia nicotianae (strain ATCC BAA-1114 / GMI1000) (Ralstonia solanacearum): thyA (Q8Y0U6; by sequence model)
- Rattus norvegicus (Rat): Tyms (P45352; physiological direction left-to-right; curator inference; PMID:9894005)
- Rhizobium etli (strain ATCC 51251 / DSM 11541 / JCM 21823 / NBRC 15573 / CFN 42): thyA (Q2K6G8; by sequence model)
- Rhizobium johnstonii (strain DSM 114642 / LMG 32736 / 3841) (Rhizobium leguminosarum bv. viciae): thyA (Q1ME82; by sequence model)
- Rhizobium meliloti (strain 1021) (Ensifer meliloti) (Sinorhizobium meliloti): thyA (Q92NQ5; by sequence model)
- Rhizobium rhizogenes (strain K84 / ATCC BAA-868) (Agrobacterium radiobacter): thyA (B9JH03; by sequence model)
- Rhizorhabdus wittichii (strain DSM 6014 / CCUG 31198 / JCM 15750 / NBRC 105917 / EY 4224 / RW1) (Sphingomonas wittichii): thyA (A5VCW6; by sequence model)
- Rhodococcus jostii (strain RHA1): thyA (Q0SEI1; by sequence model)
- Rhodopirellula baltica (strain DSM 10527 / NCIMB 13988 / SH1): thyA (Q7UID0; by sequence model)
- Rhodopseudomonas palustris (strain ATCC BAA-98 / CGA009): thyA (Q6N447; by sequence model)
- Rhodopseudomonas palustris (strain BisA53): thyA (Q07PP0; by sequence model)
- Rhodopseudomonas palustris (strain BisB18): thyA (Q211X8; by sequence model)
- Rhodopseudomonas palustris (strain BisB5): thyA (Q134B1; by sequence model)
- Rhodopseudomonas palustris (strain HaA2): thyA (Q2IYG7; by sequence model)
- Roseobacter denitrificans (strain ATCC 33942 / OCh 114) (Erythrobacter sp. (strain OCh 114)) (Roseobacter denitrificans): thyA (Q168V8; by sequence model)
- Ruegeria sp. (strain TM1040) (Silicibacter sp.): thyA (Q1GFV4; by sequence model)
- Ruminiclostridium cellulolyticum (strain ATCC 35319 / DSM 5812 / JCM 6584 / H10) (Clostridium cellulolyticum): thyA (B8I0T8; by sequence model)
- Ruthia magnifica subsp. Calyptogena magnifica: thyA (A1AWQ8; by sequence model)
- Saccharophagus degradans (strain 2-40 / ATCC 43961 / DSM 17024): thyA (Q21NW5; by sequence model)
- Saimiriine herpesvirus 2 (strain 11) (SaHV-2) (Herpesvirus saimiri): 70 (P06854)
- Salmonella arizonae (strain ATCC BAA-731 / CDC346-86 / RSK2980): thyA (A9MS82; by sequence model)
- Salmonella choleraesuis (strain SC-B67): thyA (Q57KB6; by sequence model)
- Salmonella paratyphi A (strain ATCC 9150 / SARB42): thyA (Q5PEN6; by sequence model)
- Salmonella paratyphi B (strain ATCC BAA-1250 / SPB7): thyA (A9N2L7; by sequence model)
- Salmonella paratyphi C (strain RKS4594): thyA (C0PXI9; by sequence model)
- Salmonella typhi: thyA (Q8Z412; by sequence model)
- Salmonella typhimurium (strain LT2 / SGSC1412 / ATCC 700720): thyA (Q8ZMA9; by sequence model)
- Schizosaccharomyces pombe (strain 972 / ATCC 24843) (Fission yeast): SPAC15E1.04 (Q9UTI7; by similarity)
- Serratia proteamaculans (strain 568): thyA (A8GIH7; by sequence model)
- Shewanella amazonensis (strain ATCC BAA-1098 / SB2B): thyA (A1S3W8; by sequence model)
- Shewanella baltica (strain OS155 / ATCC BAA-1091): thyA (A3D1U3; by sequence model)
- Shewanella baltica (strain OS185): thyA (A6WKP4; by sequence model)
- Shewanella baltica (strain OS195): thyA (A9L5M3; by sequence model)
- Shewanella baltica (strain OS223): thyA (B8EBR5; by sequence model)
- Shewanella denitrificans (strain OS217 / ATCC BAA-1090 / DSM 15013): thyA (Q12KG8; by sequence model)
- Shewanella frigidimarina (strain NCIMB 400): thyA (Q07YY3; by sequence model)
- Shewanella halifaxensis (strain HAW-EB4): thyA (B0TIU4; by sequence model)
- Shewanella loihica (strain ATCC BAA-1088 / PV-4): thyA (A3QBR4; by sequence model)
- Shewanella oneidensis (strain ATCC 700550 / JCM 31522 / CIP 106686 / LMG 19005 / NCIMB 14063 / MR-1): thyA (Q8EH94; by sequence model)
- Shewanella pealeana (strain ATCC 700345 / ANG-SQ1): thyA (A8H1B4; by sequence model)
- Shewanella piezotolerans (strain WP3 / JCM 13877): thyA (B8CQK7; by sequence model)
- Shewanella putrefaciens (strain CN-32 / ATCC BAA-453): thyA (A4Y4J1; by sequence model)
- Shewanella sediminis (strain HAW-EB3): thyA (A8FSC3; by sequence model)
- Shewanella sp. (strain ANA-3): thyA (A0KZP5; by sequence model)
- Shewanella sp. (strain MR-4): thyA (Q0HG85; by sequence model)
- Shewanella sp. (strain MR-7): thyA (Q0HSH8; by sequence model)
- Shewanella sp. (strain W3-18-1): thyA (A1RME0; by sequence model)
- Shigella boydii serotype 4 (strain Sb227): thyA (Q31XG0; by sequence model)
- Shigella dysenteriae serotype 1 (strain Sd197): thyA (Q32C94; by sequence model)
- Shigella flexneri: thyA (P48464; by sequence model)
- Shigella flexneri serotype 5b (strain 8401): thyA (Q0T137; by sequence model)
- Shigella sonnei (strain Ss046): thyA (Q3YY33; by sequence model)
- Shouchella clausii (strain KSM-K16) (Alkalihalobacillus clausii): thyA (Q5WDS1; by sequence model)
- Sinorhizobium fredii (strain NBRC 101917 / NGR234): thyA (C3MEE8; by sequence model)
- Sinorhizobium medicae (strain WSM419) (Ensifer medicae): thyA (A6UB24; by sequence model)
- Sodalis glossinidius (strain morsitans): thyA (Q2NRH3; by sequence model)
- Sphingopyxis alaskensis (strain DSM 13593 / LMG 18877 / RB2256) (Sphingomonas alaskensis): thyA (Q1GTH6; by sequence model)
- Staphylococcus aureus: thyA (P0A0M5; by sequence model)
- Staphylococcus aureus (strain COL): thyA (Q5HFZ6; by sequence model)
- Staphylococcus aureus (strain JH1): thyA (A6U1P7; by sequence model)
- Staphylococcus aureus (strain JH9): thyA (A5ISV8; by sequence model)
- Staphylococcus aureus (strain MRSA252): thyA (Q6GGY0; by sequence model)
- Staphylococcus aureus (strain MSSA476): thyA (Q6G9D4; by sequence model)
- Staphylococcus aureus (strain MW2): thyA (P67048; by sequence model)
- Staphylococcus aureus (strain Mu3 / ATCC 700698): thyA (A7X2B3; by sequence model)
- Staphylococcus aureus (strain Mu50 / ATCC 700699): thyA (P67046; by sequence model)
- Staphylococcus aureus (strain N315): thyA (P67047; by sequence model)
- Staphylococcus aureus (strain NCTC 8325 / PS 47): thyA (Q2FYK5; by sequence model)
- Staphylococcus aureus (strain Newman): thyA (A6QGX8; by sequence model)
- Staphylococcus aureus (strain USA300 / TCH1516): thyA (A8Z406; by sequence model)
- Staphylococcus aureus (strain USA300): thyA (Q2FH11; by sequence model)
- Staphylococcus aureus (strain bovine RF122 / ET3-1): thyA (Q2YY40; by sequence model)
- Staphylococcus epidermidis: thyA (P0C0M4; by similarity)
- Staphylococcus epidermidis (strain ATCC 12228 / FDA PCI 1200): thyA (P0C0M5; by sequence model)
- Staphylococcus epidermidis (strain ATCC 35984 / DSM 28319 / BCRC 17069 / CCUG 31568 / BM 3577 / RP62A): thyA1 (Q5HMP6; by sequence model)
- Staphylococcus haemolyticus (strain JCSC1435): thyA (Q4L6D7; by sequence model)
- Staphylococcus saprophyticus subsp. saprophyticus (strain ATCC 15305 / DSM 20229 / NCIMB 8711 / NCTC 7292 / S-41): thyA (Q49XN8; by sequence model)
- Streptococcus agalactiae serotype III (strain NEM316): thyA (Q8E4L6; by sequence model)
- Streptococcus agalactiae serotype Ia (strain ATCC 27591 / A909 / CDC SS700): thyA (Q3K0J7; by sequence model)
- Streptococcus agalactiae serotype V (strain ATCC BAA-611 / 2603 V/R): thyA (Q8DZ07; by sequence model)
- Streptococcus gordonii (strain Challis / ATCC 35105 / BCRC 15272 / CH1 / DL1 / V288): thyA (A8AXC2; by sequence model)
- Streptococcus mutans serotype c (strain ATCC 700610 / UA159): thyA (Q8DUI4; by sequence model)
- Streptococcus pneumoniae (strain 70585): thyA (C1C631; by sequence model)
- Streptococcus pneumoniae (strain ATCC 700669 / Spain 23F-1): thyA (B8ZMQ1; by sequence model)
- Streptococcus pneumoniae (strain ATCC BAA-255 / R6): thyA (P67050; by sequence model)
- Streptococcus pneumoniae (strain JJA): thyA (C1CD36; by sequence model)
- Streptococcus pneumoniae (strain P1031): thyA (C1CJD5; by sequence model)
- Streptococcus pneumoniae (strain Taiwan19F-14): thyA (C1CQE7; by sequence model)
- Streptococcus pneumoniae serotype 2 (strain D39 / NCTC 7466): thyA (Q04LL8; by sequence model)
- Streptococcus pneumoniae serotype 4 (strain ATCC BAA-334 / TIGR4): thyA (P67049; by sequence model)
- Streptococcus pyogenes serotype M1: thyA (P67051; by sequence model)
- Streptococcus pyogenes serotype M12 (strain MGAS2096): thyA (Q1JC96; by sequence model)
- Streptococcus pyogenes serotype M12 (strain MGAS9429): thyA (Q1JM80; by sequence model)
- Streptococcus pyogenes serotype M18 (strain MGAS8232): thyA (Q8P1D1; by sequence model)
- Streptococcus pyogenes serotype M2 (strain MGAS10270): thyA (Q1JHC5; by sequence model)
- Streptococcus pyogenes serotype M28 (strain MGAS6180): thyA (Q48U25; by sequence model)
- Streptococcus pyogenes serotype M3 (strain ATCC BAA-595 / MGAS315): thyA (P0DG66; by sequence model)
- Streptococcus pyogenes serotype M3 (strain SSI-1): thyA (P0DG67; by sequence model)
- Streptococcus pyogenes serotype M4 (strain MGAS10750): thyA (Q1J744; by sequence model)
- Streptococcus pyogenes serotype M5 (strain Manfredo): thyA (A2RF20; by sequence model)
- Streptococcus pyogenes serotype M6 (strain ATCC BAA-946 / MGAS10394): thyA (Q5XCM3; by sequence model)
- Streptococcus sanguinis (strain SK36): thyA (A3CMU9; by sequence model)
- Streptococcus suis (strain 05ZYH33): thyA (A4VUL1; by sequence model)
- Streptococcus suis (strain 98HAH33): thyA (A4W0V3; by sequence model)
- Streptococcus thermophilus (strain ATCC BAA-250 / LMG 18311): thyA (Q5M5B3; by sequence model)
- Streptococcus thermophilus (strain ATCC BAA-491 / LMD-9): thyA (Q03LN3; by sequence model)
- Streptococcus thermophilus (strain CNRZ 1066): thyA (Q5M0S7; by sequence model)
- Stutzerimonas stutzeri (strain A1501) (Pseudomonas stutzeri): thyA (A4VGL9; by sequence model)
- Symbiobacterium thermophilum (strain DSM 24528 / JCM 14929 / IAM 14863 / T): thyA (Q67JQ1; by sequence model)
- Teredinibacter turnerae (strain ATCC 39867 / T7901): thyA (C5BMA3; by sequence model)
- Thioalkalivibrio sulfidiphilus (strain HL-EbGR7): thyA (B8GN06; by sequence model)
- Thiobacillus denitrificans (strain ATCC 25259 / T1): thyA (Q3SH96; by sequence model)
- Tolumonas auensis (strain DSM 9187 / NBRC 110442 / TA 4): thyA (C4LD19; by sequence model)
- Toxoplasma gondii: (Q07422)
- Trypanosoma brucei brucei: (Q27783)
- Trypanosoma cruzi: (Q27793)
- Varicella-zoster virus (strain Dumas) (HHV-3) (Human herpesvirus 3): ORF13 (P09249)
- Varicella-zoster virus (strain Oka vaccine) (HHV-3) (Human herpesvirus 3): ORF13 (Q4JQW2)
- Vesicomyosocius okutanii subsp. Calyptogena okutanii (strain HA): thyA (A5CWK3; by sequence model)
- Vibrio atlanticus (strain LGP32) (Vibrio splendidus (strain Mel32)): thyA (B7VJ78; by sequence model)
- Vibrio campbellii (strain ATCC BAA-1116): thyA (A7MXJ9; by sequence model)
- Vibrio cholerae serotype O1 (strain ATCC 39315 / El Tor Inaba N16961): thyA (O66108; by sequence model)
- Vibrio cholerae serotype O1 (strain ATCC 39541 / Classical Ogawa 395 / O395): thyA (A5F8Y6; by sequence model)
- Vibrio cholerae serotype O1 (strain M66-2): thyA (C3LST0; by sequence model)
- Vibrio parahaemolyticus serotype O3:K6 (strain RIMD 2210633): thyA (Q87SA0; by sequence model)
- Vibrio vulnificus (strain CMCP6): thyA (Q8DER9; by sequence model)
- Vibrio vulnificus (strain YJ016): thyA (Q7MNN6; by sequence model)
- Wigglesworthia glossinidia brevipalpis: thyA (Q8D2N4; by sequence model)
- Xanthomonas campestris pv. campestris (strain 8004): thyA (Q4UR35; by sequence model)
- Xanthomonas campestris pv. campestris (strain ATCC 33913 / DSM 3586 / NCPPB 528 / LMG 568 / P 25): thyA (Q8PCE7; by sequence model)
- Xanthomonas citri pv. citri (strain 306): thyA (Q8PP46; by sequence model)
- Xanthomonas euvesicatoria pv. vesicatoria (strain 85-10) (Xanthomonas campestris pv. vesicatoria): thyA (Q3BX87; by sequence model)
- Xanthomonas oryzae pv. oryzae (strain KACC10331 / KXO85): thyA (Q5GWB5; by sequence model)
- Xanthomonas oryzae pv. oryzae (strain MAFF 311018): thyA (Q2NZH9; by sequence model)
- Xenorhabdus nematophila (strain ATCC 19061 / DSM 3370 / CCUG 14189 / LMG 1036 / NCIMB 9965 / AN6): thyA (Q6REU8; by sequence model)
- Xylella fastidiosa (strain 9a5c): thyA (Q9PB13; by sequence model)
- Xylella fastidiosa (strain Temecula1 / ATCC 700964): thyA (Q87BT4; by sequence model)
- Yersinia enterocolitica serotype O:8 / biotype 1B (strain NCTC 13174 / 8081): thyA (A1JPC9; by sequence model)
- Yersinia pestis: thyA (Q8ZHV1; by sequence model)
- Yersinia pestis (strain Pestoides F): thyA (A4TLC5; by sequence model)
- Yersinia pestis bv. Antiqua (strain Antiqua): thyA (Q1CAR9; by sequence model)
- Yersinia pestis bv. Antiqua (strain Nepal516): thyA (Q1CFB5; by sequence model)
- Yersinia pseudotuberculosis serotype I (strain IP32953): thyA (Q667F9; by sequence model)
- Yersinia pseudotuberculosis serotype O:1b (strain IP 31758): thyA (A7FFE0; by sequence model)
- Zea mays (Maize): DRTS (O81395)
- Zymomonas mobilis subsp. mobilis (strain ATCC 31821 / ZM4 / CP4): thyA (Q9Z671; by sequence model)

Literature: PMID:6990200, PMID:34155, PMID:13998281

Enzyme classification: EC 2.1.1.45, thymidylate synthase
Gene Ontology function: GO:0004799 thymidylate synthase activity
Cross-references: M-CSA M0031; Reactome R-HSA-73605.4; EcoCyc THYMIDYLATESYN-RXN; MetaCyc THYMIDYLATESYN-RXN; KEGG R02101
Rhea entry RHEA:12104. (part 2 of 2)
